A KEGG ortholog group

Pathways:
- beta-Lactam resistance (map01501)

Functional classification:
- KEGG Orthology (KO) > Brite Hierarchies > Protein families: signaling and cellular processes > Antimicrobial resistance genes
- Enzymes > 3. Hydrolases > 3.5  Acting on carbon-nitrogen bonds, other than peptide bonds > 3.5.2  In cyclic amides > 3.5.2.6  beta-lactamase
- Antimicrobial resistance genes > Gene variants > beta-Lactamase genes > Class C [MT]
- Antimicrobial resistance: KEGG signatures [br01600.html] > Signature KOs for antimicrobial resistance

The ortholog described above: beta-lactamase class C FOX
KEGG ortholog K19101
Symbol: blaFOX
EC: 3.5.2.6

Cross-references:
- COG: COG1680
- GO: 0008800

References:
- Gonzalez Leiza M et al. Gene sequence and biochemical characterization of FOX-1 from Klebsiella pneumoniae, a new AmpC-type plasmid-mediated beta-lactamase with two molecular variants. Antimicrob Agents Chemother 38:2150-7 (1994) PMID:7811034
